Organism: Homo sapiens
Type: enzyme
General function: Involved in acetyltransferase activity
Domains: Acetyltransf_2 (PF00797)

## Reactions
Acetyl-CoA+an arylamine = Coenzyme A+an N-acetylarylamine (experimental data)
Paraxanthine = 5-Acetylamino-6-formylamino-3-methyluracil (experimental data; R07940)
reaction R08036 (experimental data)
reaction R08248 (experimental data)
reaction R08250 (experimental data)

## Pathways
Caffeine Metabolism (SMP00028)

## Associated metabolites
Aniline; 3-Aminosalicylic acid

## Gene Ontology
Function: catalytic activity; transferase activity; transferase activity, transferring acyl groups; transferase activity, transferring acyl groups other than amino-acyl groups; acyltransferase activity; acetyltransferase activity
Process: metabolic process

## References
PMID 11181995, PMID 18304320

Protein: Arylamine N-acetyltransferase 2 (gene NAT2, UniProt A4Z6T9, HMDBP09128, locus 8p22); also called SubName: N-acetyltransferase 2 (Arylamine N-acetyltransferase), isoform CRA_b